# Versicolorone + NADPH + H+ + Oxygen <=> Versiconol acetate + NADP+ + H2O
KEGG reaction R10478

Equation:
Versicolorone + NADPH + H+ + Oxygen <=> Versiconol acetate + NADP+ + H2O

Compounds:
H2O (C00001, H2O)
NADPH (C00005, C21H30N7O17P3)
NADP+ (C00006, C21H29N7O17P3)
Oxygen (C00007, O2)
H+ (C00080, H)
Versicolorone (C20504, C20H18O8)
Versiconol acetate (C20506, C20H18O9)

Substrate-product pairs:
NADPH / NADP+ (RC00001)
Versicolorone / Versiconol acetate (RC03159)

Pathways:
Aflatoxin biosynthesis (map00254)
Biosynthesis of secondary metabolites (map01110)

Orthologs:
hydroxyversicolorone monooxygenase (STCW, K24855)

Comment:
versiconal hemiacetal acetate synthase
